Furfural degradation

ModelSEED model template for Gram-positive bacteria, version 7. Each reaction is followed by the functional roles that bring it into a model.

ATP + CoA + 2-Furoate => PPi + AMP + 2-Furoyl-CoA (rxn02140; conditional)